Category: Colorectal cancer cell lines
Organism: Homo sapiens
Source: UniProt tissue, tissue

Members (5):
EIF5A2, MFSD13A, NUAK1, RNF43, XRRA1